Type: protein
Organism: Homo sapiens

Curated causal relations that act on it:
- ACE2 (Angiotensin-converting enzyme 2) up-regulates the quantity of [this protein] by cleavage.
  Evidence (PMID 32201502; Homo sapiens): At first, ACE2 has been demonstrated to induce conversion of Ang I into Ang (1–7) by means of intermediate production of Ang (1–9), a fragment with unknown function.

Regulated entity: Angiotensin 1-7
Identifier: P01019-PRO_0000420660
Protein name: Angiotensinogen